MNXR171562: reaction in the MetaNetX namespace

Reaction: 2 H(+) + 2 AMP = P(1),P(2)-bis(5'-adenosyl) diphosphate + H2O
Mass and charge balanced.
Compounds:
- H(+) (MNXM1; mnx:PROTON), H, charge 1, SMILES [H+]
- AMP (MNXM728294; chebi:456215), C10H12N5O7P, charge -2, SMILES NC1=NC=NC2=C1N=CN2[C@@H]1O[C@H](COP(=O)([O-])[O-])[C@@H](O)[C@H]1O
- P(1),P(2)-bis(5'-adenosyl) diphosphate (MNXM50303; chebi:143965), C20H24N10O13P2, charge -2, SMILES NC1=C2N=CN([C@@H]3O[C@H](COP(=O)([O-])OP(=O)([O-])OC[C@H]4O[C@@H](N5C=NC6=C(N)N=CN=C65)[C@H](O)[C@@H]4O)[C@@H](O)[C@H]3O)C2=NC=N1
- H2O (WATER; mnx:WATER), H2O, charge 0, SMILES [H]O[H]

The same reaction in each source database:
- Rhea 60824: P(1),P(2)-bis(5'-adenosyl) diphosphate + H2O = 2 AMP + 2 H(+)
